Cofactor biosynthesis: Vitamin B12 in Synechocystis sp. PCC 6803
Subsystem of iSynCJ816, a genome-scale metabolic model of Synechocystis sp. PCC 6803. It holds 2 reactions and 4 genes.
The model file names no subsystems; reactions are grouped by the subsystem or pathway that their identifiers have in BiGG, VMH, KEGG or MetaCyc, so a group may be only a fragment of its pathway.

- S-Adenosyl-L-methionine + H2O + Precorrin 5 => Acetate + S-Adenosyl-L-homocysteine + H+ + Precorrin 6A in the cytosol. Precorrin 5 <=> Precorrin 6X (EC 2.1.1.152), encoded by cbiD [SGL_RS06435].
- H+ + Precorrin 8 <=> Hydrogenobyrinate in the cytosol. Precorrin-8X methylmutase (EC 5.4.99.61), encoded by SGL_RS16080 or SGL_RS11320 or SGL_RS10490.